Pathway figure: Model of carbon source competition between seed coat and embryo in developing seed of B
Paper: Interaction between phenylpropane metabolism and oil accumulation in the developing seed of Brassica napus revealed by high temporal-resolution transcriptomes. Liangqian Yu, et al. BMC Biol. 2023;21(5):202. PMC10543336, F8

Caption: The model of carbon source competition between seed coat and embryo in developing seed of B. napus. During seed development, a part of the carbon source is allocated to the seed coat, and phenylalanine is metabolized into 4-coumarate-CoA to provide one of the substrates (another is malonyl-CoA) for the synthesis of flavonoid compounds and lignin monomers. At the later stage of seed development, oxidized procyanidins and anthocyanins act as important fillers in the endodermis of the seed coat, determining the seed coat color and thickness. Another part of the carbon source is converted to pyruvate by glycolysis to produce acetyl-CoA, which provides the direct substrate malonyl-CoA for the synthesis of FAs and further transformed into stored oil bodies after the synthesis of triacylglycerol. These two processes compete for initial sugar allocation and malonyl-CoA allocation, while the phenylpropane metabolic pathway and FA synthesis pathway, as two important processes determining seed coat development and oil accumulation, are controlled by a strict and complex regulatory mechanism operated by a series of transcription factors
